Overview of the proposed mechanisms for differential modulation of gut function by enteral glutamine and arginine in the hypoperfused gut
Enteral glutamine: a novel mediator of PPARγ in the postischemic gut. Kechen Ban, et al. J Leukoc Biol. 2008 Sep;84(3):595-599. PMC2516899, F1

Overview of the proposed mechanisms for differential modulation of gut function by enteral glutamine and arginine in the hypoperfused gut. Following gut ischemia/reperfusion (Gut IR), the proinflammatory transcription factor, AP-1, is increased, as is the downstream, proinflammatory enzyme iNOS. Both are associated with gut inflammation, mucosal injury, and dysfunction. When the enteral nutrient, arginine, is added to the hypoperfused gut, iNOS expression and AP-1 DNA-binding activity are increased further. Arginine is a known precursor to iNOS, but the mechanism by which arginine increases AP-1 is unknown. There is a recently described, NO-mediated PKG pathway that may explain the increase in AP-1 by arginine. PPARγ is believed to inhibit the proinflammatory pathway at the level of AP-1, protecting the hypoperfused gut. Glutamine increases PPARγ DNA-binding activity and may be a novel PPARγ agonist. When PPARγ is activated, it heterodimerizes with the retinoic acid receptor (RXR) and then binds to the peroxisome proliferator response element (PPRE), resulting in target gene expression.
